SEED subsystem: tRNA aminoacylation, Leu

Leu:

Aquifex is the only two subunit leu-tRNA synthetase.

Ignicoccus hospitalis KIN4/I has a sequence (fig|453591.8.peg.946) that is clearly related, but has major changes in the HIGH and KMSKS motifs.